Organism: Arabidopsis thaliana
Source: AraCyc PMN 17

Reaction steps:
1. UDP-α-D-glucose + kaempferol => kaempferol 3-O-β-D-glucoside + UDP + H+ (EC 2.4.1.91)
   enzyme: flavonol 3-O-glucosyltransferase, encoded by AT5G38040, AT3G21760, UGT71C4 (AT1G07250), AT3G46700, AT1G05675, AT1G01390, UGT73B3 (AT4G34131), AT3G21790, AT2G29710
   enzyme: UDP-glycosyltransferase 71C2, encoded by UGT71C2 (AT2G29740)
   enzyme: UDP-glycosyltransferase, encoded by UGT71B5 (AT4G15280), UGT72B3 (AT1G01420)
   enzyme: Flavonol 3-O-glucosyltransferase UGT76E12, encoded by UGT76E12 (AT3G46660)
   enzyme: UDP-glycosyltransferase 72E2, encoded by AT5G66690
   enzyme: UDP-glycosyltransferase 76C2, encoded by UGT76C2 (AT5G05860); evidence: PMID 15342621
   enzyme: UDP-glycosyltransferase 71B8, encoded by UGT71B8 (AT3G21800)
   enzyme: UDP-glycosyltransferase 74E2, encoded by AT1G05680; evidence: PMID 20798329, 18702669. Note: The UGT74E2 enzyme is a member of the group L class of glycosyltransferases found in Arabidopsis. Two other members of this family have been shown to conjugate glucose to phytohormones. UGT74E2 was tested against a number of different hormones, including indole-3-acetate and 2-cis-abscisate, but it showed a strong preference for the auxin indole-3-butyrate (IBA) based on in vitro assays. Furthermore, levels of IBA and indole-3-butyryl-glucose were up-regulated in plants over-expressing this enzyme demonstrating an endogenous role for UGT74E2 in IBA metabolism [PMID 20798329]. The transcript and protein levels for this enzyme are significantly elevated in response to hydrogen peroxide, suggesting that this enzyme may play a role in mediating crosstalk between ROS (reactive oxygen species) and auxin signaling pathways in plants [PMID 20798329]. Plants over-expressing UGT74E2 have increased tolerance to several stresses including elevated levels of NaCl and drought. These plants also have hypersensitivity to 2-cis-abscisate in assays of seed germination and early seedling development [PMID 20798329]. UGT74E2 has also been shown to be active against several metabolites produced from the breakdown of the synthetic pollutant and explosive 4-amino-2,6-dinitrotoluene (TNT). Although this does not represent an endogenous activity of the enzyme, it does suggest that UGT74E2 and other glycosyltransferases could play a role in the phytoremediation of dangerous substances [PMID 18702669].
   enzyme: Flavonol 3-O-glucosyltransferase UGT89B1, encoded by UGT89B1 (AT1G73880)
   enzyme: UDP-glycosyltransferase 72E1, encoded by AT3G50740
   enzyme: UDP-glycosyltransferase 73B5, encoded by UGT73B5 (AT2G15480)
   enzyme: UDP-glycosyltransferase 73B4, encoded by UGT73B4 (AT2G15490)
   enzyme: UDP-glycosyltransferase 71B1, encoded by UGT71B1 (AT3G21750); evidence: PMID 11641410. Note: UGT71B1 is a glucosyltransferase that can attach glucose to a number of hydroxylated phenolic compounds [PMID 11641410] as well as quercetins [PMID 15352060] in vitro. To date, the subcellular location of this protein has not been identified and its biological role has not been established in vivo. Nevertheless, its in vitro ability to target gentisate, a derivative of salicylate, as well quercetin indicates that it could potentially play a role in plant defense [PMID 11641410, 15352060].
   enzyme: Flavonol 3-O-glucosyltransferase UGT71C1, encoded by UGT71C1 (AT2G29750)
   enzyme: flavonol 3-O-glucosyltransferase, encoded by UGT73B2 (AT4G34135); evidence: PMID 14697269. Note: The cDNA encoding a flavonol 3-O-glucosyltransferase (AtGT-1) was isolated from Arabidopsis thaliana. Its molecular function of attaching glucose to the 3-O-position of the C-ring was confirmed as recombinant protein expressed in E. coli. However, although the enzyme preferred to glucosylate the 3-O-position of flavonols such as kaempferol, quercetin and isorhamnetin, flavonoids missing the 3-hydroxyl group such as the flavanones eriodictyol and naringenin or the flavones luteolin and apigenin were glucosylated with high efficiency at the 7-O-position of the A-ring. In contrary to the reported substrate specificity of this enzyme another author reported the characterization of an enzyme encoded by the same locus (At4g34135) that has been specific for the 7-O-position (A-ring) of flavonols, flavanones and flavones but also had a lower affinity to glucosylate the 3-O-position (C-ring) of kaempferol and quercetin, eventually also forming the flavonol 3,5-diglucosides [PMID 14697269]. The reversed position preference of the two reported enzymes originating from the same locus remains to be validated but may reflect the low substrate specificity of that glucosyltransferase (UGT73B2). Additional information: The Arabidopsis locus At4g34135 consists of two splice variants (At4g34135.1 and At4g34135.2)
   enzyme: UDP-glycosyltransferase 71C5, encoded by UGT71C5 (AT1G07240)
   enzyme: UDP-glycosyltransferase 71D1, encoded by UGT71D1 (AT2G29730)
   enzyme: Flavonol-3-O-rhamnosyltransferase, encoded by UGT78D1 (AT1G30530); evidence: PMID 12900416. Note: Using a functional genomics approach to identify candidate genes in mutant lines of Arabidopsis lacking the commonly found flavonol-3-O-rhamnoside-7-O-rhamnosides, the cDNA encoding UDP-rhamnose:flavonol-3-O-rhamnosyltransferase (UGT78D1) was isolated from Arabidopsis thaliana. Its molecular function of attaching a rhamnosyl residue to the 3-O-position of the flavonols kaempferol and quercetin was confirmed by expressing and characterizing the recombinant protein in E. coli. The glycosylation pattern obtained from UGT78D1 mutants and the preference of the 7-O-glucosyltransferase (UGT73C6) for glycosides rather than flavonol aglycons indicates that the 3-O-rhamnosylation is the first step in forming the predominant flavonol diglycosides (flavonol 3-O-rhamnoside-7-O-rhamnoside, flavonol 3-O-rhamnoside-7-O-glucoside) present in Arabidopsis[PMID 12900416].
2. UDP-α-D-glucose + kaempferol 3-O-β-D-glucoside => H+ + kaempferol 3-O-β-D-glucosyl-(1->2)-β-D-glucoside + UDP (EC 2.4.1.239)
   no enzyme is linked to this step in the database
3. kaempferol 3-O-β-D-glucosyl-(1->2)-β-D-glucoside + UDP-β-L-rhamnose => kaempferol 3-O-β-D-glucosyl-(1->2)-β-D-glucoside-7-O-α-L-rhamnoside + UDP (EC 2.4.1)
   enzyme: kaempferol 3-sophoroside 7-O-rhamnosyltransferase, encoded by UGT89C1 (AT1G06000); evidence: PMID 17314094. Note: Utilizing transcriptome coexpression analysis comparing the correlation of the expression of known flavonoid biosynthetic genes with candidate genes a potential glycosyltransferase gene was identified in Arabidopsis thaliana. The gene (UGT89C1/At1g06000) encoded a flavonol 7-O-rhamnosyltransferase which exclusively rhamnosylated the 7-position of flavonol mono- and diglucosides and could only utilize UDP-β-L-rhamnose as sugar donor. The molecular function of the flavonol 7-O-rhamnosyltransferase was confirmed through T-DNA mutants with an transcriptional blocked UGT89C1. The metabolic profile of the knock-out mutant lacked all typical rhamnosylated compounds usually dominating the Arabidopsis wildtyp. The full length cDNA encoding the flavonol 7-O-rhamnosyltransferase was recombinant expressed in Escherichia coli and characterized in terms of catalytic properties. The flavonol 7-O-rhamnosyltransferase was able to catalyze the formation of kaempferol-3-rhamnoside-7-rhamnoside from kaempferol-3-rhamnoside, kaempferol-3-glucoside-7-rhamnoside from kaempferol-3-glucoside, kaempferol-3-O-gentiobioside-7-O-rhamnoside from kaempferol-3-gentiobioside and kaempferol 3-O-rhamnosyl(1->2)glucoside-7-O-rhamnoside from kaempferol 3-O-β-D-glucosyl-(1->2)-glucoside. When quercetin mono- and diglucosides were used as substrates the flavonol 7-O-rhamnosyltransferase converted with lower efficiency quercetin 3-O-rhamnoside to quercetin-3-rhamnoside-7-rhamnoside and with high efficiency quercetin-3-glucoside to quercetin-3-O-glucoside-7-O-rhamnoside, quercetin 3-O-sophoroside to quercetin 3-O-rhamnosyl(1->2)glucoside-7-O-rhamnoside and quercetin-3-gentiobioside to quercetin 3-O-gentiobioside-7-O-rhamnoside. The flavonol 7-O-rhamnosyltransferase was highly expressed in floral buds but showed only a low expression in roots, stems and siliques. Whereas the kaempferol glycosides dominated in leaves, quercetin glycosides were more abundant in floral buds and flowers [PMID 17314094].
4. kaempferol 3-O-β-D-glucoside + UDP-α-D-glucose => kaempferol 3-O-β-gentiobioside + UDP (EC 2.4.1)
   no enzyme is linked to this step in the database
   follows step 1
5. kaempferol 3-O-β-gentiobioside + UDP-β-L-rhamnose => H+ + kaempferol-3-O-β-gentiobioside-7-O-α-L-rhamnoside + UDP (EC 2.4.1)
   enzyme: kaempferol 3-gentiobioside 7-O-rhamnosyltransferase, encoded by UGT89C1 (AT1G06000); evidence: PMID 17314094. Note: Utilizing transcriptome coexpression analysis comparing the correlation of the expression of known flavonoid biosynthetic genes with candidate genes a potential glycosyltransferase gene was identified in Arabidopsis thaliana. The gene (UGT89C1/At1g06000) encoded a flavonol 7-O-rhamnosyltransferase which exclusively rhamnosylated the 7-position of flavonol mono- and diglucosides and could only utilize UDP-β-L-rhamnose as sugar donor. The molecular function of the flavonol 7-O-rhamnosyltransferase was confirmed through T-DNA mutants with an transcriptional blocked UGT89C1. The metabolic profile of the knock-out mutant lacked all typical rhamnosylated compounds usually dominating the Arabidopsis wildtyp. The full length cDNA encoding the flavonol 7-O-rhamnosyltransferase was recombinant expressed in Escherichia coli and characterized in terms of catalytic properties. The flavonol 7-O-rhamnosyltransferase was able to catalyze the formation of kaempferol-3-rhamnoside-7-rhamnoside from kaempferol-3-rhamnoside, kaempferol-3-glucoside-7-rhamnoside from kaempferol-3-glucoside, kaempferol-3-O-gentiobioside-7-O-rhamnoside from kaempferol-3-gentiobioside and kaempferol 3-O-rhamnosyl(1->2)glucoside-7-O-rhamnoside from kaempferol 3-O-β-D-glucosyl-(1->2)-glucoside. When quercetin mono- and diglucosides were used as substrates the flavonol 7-O-rhamnosyltransferase converted with lower efficiency quercetin 3-O-rhamnoside to quercetin-3-rhamnoside-7-rhamnoside and with high efficiency quercetin-3-glucoside to quercetin-3-O-glucoside-7-O-rhamnoside, quercetin 3-O-sophoroside to quercetin 3-O-rhamnosyl(1->2)glucoside-7-O-rhamnoside and quercetin-3-gentiobioside to quercetin 3-O-gentiobioside-7-O-rhamnoside. The flavonol 7-O-rhamnosyltransferase was highly expressed in floral buds but showed only a low expression in roots, stems and siliques. Whereas the kaempferol glycosides dominated in leaves, quercetin glycosides were more abundant in floral buds and flowers [PMID 17314094].
6. UDP-α-D-glucose + kaempferol 3-O-β-D-glucoside => kaempferol 3,7-bis-O-β-D-glucoside + UDP (EC 2.4.1)
   enzyme: flavonol 7-O-glucosyltransferase, encoded by UGT73B2 (AT4G34135); evidence: PMID 14697269. Note: The cDNA encoding a flavonol 3-O-glucosyltransferase (AtGT-1) was isolated from Arabidopsis thaliana. Its molecular function of attaching glucose to the 3-O-position of the C-ring was confirmed as recombinant protein expressed in E. coli. However, although the enzyme preferred to glucosylate the 3-O-position of flavonols such as kaempferol, quercetin and isorhamnetin, flavonoids missing the 3-hydroxyl group such as the flavanones eriodictyol and naringenin or the flavones luteolin and apigenin were glucosylated with high efficiency at the 7-O-position of the A-ring. In contrary to the reported substrate specificity of this enzyme another author reported the characterization of an enzyme encoded by the same locus (At4g34135) that has been specific for the 7-O-position (A-ring) of flavonols, flavanones and flavones but also had a lower affinity to glucosylate the 3-O-position (C-ring) of kaempferol and quercetin, eventually also forming the flavonol 3,5-diglucosides [PMID 14697269]. The reversed position preference of the two reported enzymes originating from the same locus remains to be validated but may reflect the low substrate specificity of that glucosyltransferase (UGT73B2). Additional information: The Arabidopsis locus At4g34135 consists of two splice variants (At4g34135.1 and At4g34135.2)
   follows step 1
7. kaempferol + UDP-β-L-rhamnose => H+ + kaempferol-3-O-α-L-rhamnopyranoside + UDP (EC 2.4.1)
   enzyme: flavonol-3-O-rhamnosyltransferase, encoded by UGT78D1 (AT1G30530); evidence: PMID 12900416. Note: Using a functional genomics approach to identify candidate genes in mutant lines of Arabidopsis lacking the commonly found flavonol-3-O-rhamnoside-7-O-rhamnosides, the cDNA encoding UDP-rhamnose:flavonol-3-O-rhamnosyltransferase (UGT78D1) was isolated from Arabidopsis thaliana. Its molecular function of attaching a rhamnosyl residue to the 3-O-position of the flavonols kaempferol and quercetin was confirmed by expressing and characterizing the recombinant protein in E. coli. The glycosylation pattern obtained from UGT78D1 mutants and the preference of the 7-O-glucosyltransferase (UGT73C6) for glycosides rather than flavonol aglycons indicates that the 3-O-rhamnosylation is the first step in forming the predominant flavonol diglycosides (flavonol 3-O-rhamnoside-7-O-rhamnoside, flavonol 3-O-rhamnoside-7-O-glucoside) present in Arabidopsis[PMID 12900416].
8. UDP-α-D-glucose + kaempferol-3-O-α-L-rhamnopyranoside => kaempferol 7-O-β-D-glucoside-3-O-α-L-rhamnoside + UDP (EC 2.4.1)
   enzyme: flavonol-3-O-glycoside-7-O-glucosyltransferase, encoded by UGT73C6 (AT2G36790); evidence: PMID 12900416. Note: Using a functional genomics approach to identify candidate genes in mutant lines of Arabidopsis lacking the commonly found flavonol-3-O-rhamnoside-7-O-rhamnosides, the cDNA encoding UDP-glucose:flavonol-3-O-glycoside-7-O-glucosyltransferase (UGT73C6) was isolated from Arabidopsis thaliana. Its molecular function of attaching a glucosyl residue to the 7-O-position of the flavonols kaempferol, quercetin and their 3-O-glycoside derivatives was confirmed by expressing and characterizing the recombinant protein in E. coli. UGT73C6 expressed a 10 time higher specific activity towards kaempferol/quercetin 3-O-rhamnoside in comparison to the corresponding aglycones. The glycosylation pattern obtained from UGT78D1 mutants and the preference of the 7-O-glucosyltransferase (UGT73C6) for glycosides indicates that the 7-O-glucosylation is the second step in forming the predominant flavonol diglycosides (flavonol 3-O-rhamnoside-7-O-rhamnoside, flavonol 3-O-rhamnoside-7-O-glucoside) present in Arabidopsis[PMID 12900416].
9. kaempferol-3-O-α-L-rhamnopyranoside + UDP-β-L-rhamnose => kaempferol-3,7-bis-O-α-L-rhamnoside + UDP (EC 2.4.1)
   enzyme: kaempferol 3-rhamnoside 7-O-rhamnosyltransferase, encoded by UGT89C1 (AT1G06000); evidence: PMID 17314094. Note: Utilizing transcriptome coexpression analysis comparing the correlation of the expression of known flavonoid biosynthetic genes with candidate genes a potential glycosyltransferase gene was identified in Arabidopsis thaliana. The gene (UGT89C1/At1g06000) encoded a flavonol 7-O-rhamnosyltransferase which exclusively rhamnosylated the 7-position of flavonol mono- and diglucosides and could only utilize UDP-β-L-rhamnose as sugar donor. The molecular function of the flavonol 7-O-rhamnosyltransferase was confirmed through T-DNA mutants with an transcriptional blocked UGT89C1. The metabolic profile of the knock-out mutant lacked all typical rhamnosylated compounds usually dominating the Arabidopsis wildtyp. The full length cDNA encoding the flavonol 7-O-rhamnosyltransferase was recombinant expressed in Escherichia coli and characterized in terms of catalytic properties. The flavonol 7-O-rhamnosyltransferase was able to catalyze the formation of kaempferol-3-rhamnoside-7-rhamnoside from kaempferol-3-rhamnoside, kaempferol-3-glucoside-7-rhamnoside from kaempferol-3-glucoside, kaempferol-3-O-gentiobioside-7-O-rhamnoside from kaempferol-3-gentiobioside and kaempferol 3-O-rhamnosyl(1->2)glucoside-7-O-rhamnoside from kaempferol 3-O-β-D-glucosyl-(1->2)-glucoside. When quercetin mono- and diglucosides were used as substrates the flavonol 7-O-rhamnosyltransferase converted with lower efficiency quercetin 3-O-rhamnoside to quercetin-3-rhamnoside-7-rhamnoside and with high efficiency quercetin-3-glucoside to quercetin-3-O-glucoside-7-O-rhamnoside, quercetin 3-O-sophoroside to quercetin 3-O-rhamnosyl(1->2)glucoside-7-O-rhamnoside and quercetin-3-gentiobioside to quercetin 3-O-gentiobioside-7-O-rhamnoside. The flavonol 7-O-rhamnosyltransferase was highly expressed in floral buds but showed only a low expression in roots, stems and siliques. Whereas the kaempferol glycosides dominated in leaves, quercetin glycosides were more abundant in floral buds and flowers [PMID 17314094].
   follows step 7
10. kaempferol 3-O-β-D-glucoside + UDP-β-L-rhamnose => kaempferol-3-O-β-D-glucopyranoside-7-O-α-L-rhamnopyranoside + UDP (EC 2.4.1)
   enzyme: kaempferol 3-glucoside 7-O-rhamnosyltransferase, encoded by UGT89C1 (AT1G06000); evidence: PMID 17314094. Note: Utilizing transcriptome coexpression analysis comparing the correlation of the expression of known flavonoid biosynthetic genes with candidate genes a potential glycosyltransferase gene was identified in Arabidopsis thaliana. The gene (UGT89C1/At1g06000) encoded a flavonol 7-O-rhamnosyltransferase which exclusively rhamnosylated the 7-position of flavonol mono- and diglucosides and could only utilize UDP-β-L-rhamnose as sugar donor. The molecular function of the flavonol 7-O-rhamnosyltransferase was confirmed through T-DNA mutants with an transcriptional blocked UGT89C1. The metabolic profile of the knock-out mutant lacked all typical rhamnosylated compounds usually dominating the Arabidopsis wildtyp. The full length cDNA encoding the flavonol 7-O-rhamnosyltransferase was recombinant expressed in Escherichia coli and characterized in terms of catalytic properties. The flavonol 7-O-rhamnosyltransferase was able to catalyze the formation of kaempferol-3-rhamnoside-7-rhamnoside from kaempferol-3-rhamnoside, kaempferol-3-glucoside-7-rhamnoside from kaempferol-3-glucoside, kaempferol-3-O-gentiobioside-7-O-rhamnoside from kaempferol-3-gentiobioside and kaempferol 3-O-rhamnosyl(1->2)glucoside-7-O-rhamnoside from kaempferol 3-O-β-D-glucosyl-(1->2)-glucoside. When quercetin mono- and diglucosides were used as substrates the flavonol 7-O-rhamnosyltransferase converted with lower efficiency quercetin 3-O-rhamnoside to quercetin-3-rhamnoside-7-rhamnoside and with high efficiency quercetin-3-glucoside to quercetin-3-O-glucoside-7-O-rhamnoside, quercetin 3-O-sophoroside to quercetin 3-O-rhamnosyl(1->2)glucoside-7-O-rhamnoside and quercetin-3-gentiobioside to quercetin 3-O-gentiobioside-7-O-rhamnoside. The flavonol 7-O-rhamnosyltransferase was highly expressed in floral buds but showed only a low expression in roots, stems and siliques. Whereas the kaempferol glycosides dominated in leaves, quercetin glycosides were more abundant in floral buds and flowers [PMID 17314094].
   follows step 1
11. UDP-α-D-glucose + kaempferol => H+ + kaempferol 7-O-glucoside + UDP (EC 2.4.1.237)
   enzyme: UDP-glycosyltransferase 71C2, encoded by UGT71C2 (AT2G29740)
   enzyme: indole-3-acetic acid glucosyltransferase / abscisic acid glucosyltransferase, encoded by UGT84B1 (AT2G23260); evidence: PMID 12445128, 11042207. Note: Out of 10 putative UDP-glucosyltransferases from the Arabidopsis genome, only UGT84B1 showed high activity towards IAA in an in-vitro assay using purified recombinant proteins [PMID 11042207]. This protein was also shown to be able to catalyze the glucosylation of the naturally-occuring 2-cis-abscisate, as well as its 'unnatural' counterpart: (-)-ABA. The significance of the dual glucosylation of this enzyme remains uncertain. When constitutively overexpressed in planta the UGT84B1 gene was shown to be able to disturb IAA homeostasis [PMID 11042207, 12445128].
   enzyme: Flavonol 3-O-glucosyltransferase UGT76E12, encoded by UGT76E12 (AT3G46660)
   enzyme: UDP-glycosyltransferase 76E11, encoded by UGT76E11 (AT3G46670)
   enzyme: Flavonol 7-O-beta-glucosyltransferase UGT74F1, encoded by UGT74F1 (AT2G43840); evidence: PMID 12475971, 15352060, 18385129, 18248508. Note: UGT74F1 is a glucosyltransferase that acts on benzoate and salicylate [PMID 17085977, 11641410]. It also appears to act on anthranilate [PMID 12475971], quercetin[PMID 15352060], and 4-aminobenzoate [PMID 18385129]. A closely related enzyme in Arabidopsis, UGT74F2 seems to possess many over-lapping activities, but, it appears to be expressed at a higher level, and does have some biochemical differences. For instance, while UGT74F2 can catalyze the formation of SGE and SAG in vitro, UGT74F1 only appears to promote the formation of SAG [PMID 18248508]. There is in vivo evidence for its participation in salicylic acid modification based on the reduction of SAG observed in a ugt74f1 mutant [PMID 18248508]. To date, the subcellular localization and precise biological function of UGT74F1 remain unknown, but, given its ability to act upon several different substrates, it may be involved in multiple biochemical pathways in planta.
   enzyme: Flavonol 3-O-glucosyltransferase UGT89B1, encoded by UGT89B1 (AT1G73880)
   enzyme: flavonol 7-O-beta-glucosyltransferase, encoded by UGT71C4 (AT1G07250), AT3G46700
   enzyme: UDP-glycosyltransferase 76D1, encoded by AT2G26480
   enzyme: Flavonol 3-O-glucosyltransferase UGT71C1, encoded by UGT71C1 (AT2G29750)
   enzyme: flavonol 7-O-glucosyltransferase, encoded by UGT73B2 (AT4G34135); evidence: PMID 14697269. Note: The cDNA encoding a flavonol 3-O-glucosyltransferase (AtGT-1) was isolated from Arabidopsis thaliana. Its molecular function of attaching glucose to the 3-O-position of the C-ring was confirmed as recombinant protein expressed in E. coli. However, although the enzyme preferred to glucosylate the 3-O-position of flavonols such as kaempferol, quercetin and isorhamnetin, flavonoids missing the 3-hydroxyl group such as the flavanones eriodictyol and naringenin or the flavones luteolin and apigenin were glucosylated with high efficiency at the 7-O-position of the A-ring. In contrary to the reported substrate specificity of this enzyme another author reported the characterization of an enzyme encoded by the same locus (At4g34135) that has been specific for the 7-O-position (A-ring) of flavonols, flavanones and flavones but also had a lower affinity to glucosylate the 3-O-position (C-ring) of kaempferol and quercetin, eventually also forming the flavonol 3,5-diglucosides [PMID 14697269]. The reversed position preference of the two reported enzymes originating from the same locus remains to be validated but may reflect the low substrate specificity of that glucosyltransferase (UGT73B2). Additional information: The Arabidopsis locus At4g34135 consists of two splice variants (At4g34135.1 and At4g34135.2)
   enzyme: UDP-glycosyltransferase 76E1, encoded by UGT76E1 (AT5G59580)
   enzyme: flavonol 7-O-glucosyltransferase, encoded by UGT73B1 (AT4G34138). Note: The Arabidopsis thaliana UGT73B1 gene was shown to encode a protein with glucosyltransferase activity. The enzyme was expressed in E. coli as a GST-fusion protein. The purified protein was assayed for its substrate specificity: the enzyme was shown to catalyze the glucosylation of the naturally-occuring 2-cis-abscisate, as well as its 'unnatural' counterpart (-)-ABA.

Genes (41): AT5G38040, UGT71C2, UGT71B5, UGT76E12, UGT72E2, UGT76C2, UGT71B8, UGT74E2, UGT89B1, UGT72E1, UGT72B3, HYR1, UGT71C4, UGT73B5, UGT73B4, UGT71B1, AT3G46700, AT1G05675, AT1G01390, UGT71C1, UGT73B2, UGT71C5, UGT73B3, AT3G21790, AT2G29710, UGT71D1, UGT78D1, AT1G06000, UGT73C6, UGT84B1, UGT76E11, UGT74F1, UGT76D1, UGT76E1, UGT73B1, AT2G36770, UGT73C2, AT2G36780, DOGT1, UGT73C1, AT5G38010

Pathway name: kaempferol glycoside biosynthesis (Arabidopsis)

Identifier: PWY-5320
Pathway class: Flavonol Biosynthesis
Part of: superpathway of flavones and derivatives biosynthesis
Linked pathways: kaempferol -> flavonol biosynthesis
References: PMID 17314094, 12900416, 14697269, 16794327, 15352060, 10973093, 11469580, 16214386, 11960739, 16395586, 9112784, 8528278, 16939316, 10514319, 16097445, 16176136

Summary:
Supporting evidence for this pathway in Arabidopsis thaliana col: Enzyme(s) that catalyzes one or more of the key reactions in this pathway were predicted in Arabidopsis thaliana col. Summary from MetaCyc: General Background Flavonole such as kaempferol (this pathway) and quercetin and their glucosidic derivatives (compare quercetin glycoside biosynthesis (Arabidopsis)) are the major flavonoids found in Arabidopsis thaliana [PMID 10514319] [PMID 16939316]. Metabolic mutants of Arabidopsis were found to express a different profile of flavonols emphasizing the value of metabolic profiling for the exploration of the underlying pathways. The third main flavonol, myricetin bearing three hydroxyl groups on the flavonoid B-ring has not been discovered in Arabidopsis indicating that the corresponding biosynthetic branch does not operate in this plant [PMID 8528278]. The occurrence of the two main flavonols kaempferol and quercetin is predominant in different tissues. Quercetin appears to be the main flavonoid in seeds and kaempferol is more prominent in flowers of Arabidopsis [PMID 9112784] [PMID 8528278]. Beside the glycosylated monomeric flavonols, dimers and oligomers of flavonols have been identified in Arabidopsis which again accumulate in a spatially and temporally controlled manner that is dependent of seed development and maturation of seeds [PMID 16395586]. The biological function of flavonoids including flavonols such as UV-protection, defense and resistance against biological and non-biological agents and interacting with plant hormones [PMID 11960739] has been investigated in depth. However, flavonols also have a significant impact on human health as that they are an important component of the daily diet. Flavonols are involved in the prevention of cancer and cardiovascular diseases that have attracted researchers to reveal the causal molecular principles (e.g. [PMID 16176136] [PMID 16097445]. About This Pathway Glycosylation is one of the most widespread modifications of plant secondary metabolites that can alter properties and functions of the modified compound [PMID 16214386]. The variety of glycosyltransferases and their substrate specificity is impressive and has been reviewed in several papers [PMID 11469580] [PMID 10973093]. 120 putative UDP-glucose: glycosyltransferases alone have been predicted from the genome of Arabidopsis but for only a few their molecular function has been verified experimentally [PMID 16214386]. The glycosyltransferases acting in Arabidopsis thaliana have been demonstrated to preferentially transport sugars to the 3-OH and 7-OH position of the C and the A-ring of the flavonol, respectively. The regioselectivity of 91 recombinant glycosyltransferase enzymes in Arabidopsis has been investigated displaying the in vitro range of monoglucosylated (3-O-, 7-O-, 3'-O-, 4'-O-monoglucosides) and diglucosylated (3,7-di-O-glucoside, 7,3'-di-O-glucoside) flavonols [PMID 15352060]. The enzymes catalyzing the 3-O and 7-O-glucosylation have been purified from Arabidopsis [PMID 16794327] [PMID 14697269]. Quercetin- and kaempferol-3-rhamnoside are the most abundant flavonols reported and the corresponding enzymes have been purified and characterized via a functional genomic approach just recently [PMID 12900416]. The kaempferol biosynthesis as displayed reflects the currently known enzymatic steps and the results of metabolic profiling [PMID 16939316] [PMID 16395586] but some of the enzymes catalyzing the formation of the kaempferol 3-O-β-gentiobioside or kaempferol 3-O-β-D-glucosyl-(1->2)-β-D-glucoside remain to be characterized. The identification of the flavonol 7-O-rhamnosyltransferase responsible for the formation of major kaempferol and quercetin glycosides in Arabidopsis has been achieved by utilizing transcriptome expression analysis. The molecular function of the flavonol 7-O-rhamnosyltransferase (UGT89C1) was confirmed through T-DNA mutants knocked out for the UGT89C1 in which rhamnosylated flavonols could not be found in the metabolic profile. In addition, the recombinant expressed GST-fusion protein demonstrated the very specific 7-rhamnosylation for flavonol mono- and diglucosides [PMID 17314094].
